Organism: Acinetobacter baumannii (strain AB0057)

Sub-pathway: 5-amino-6-(D-ribitylamino)uracil from GTP
Step 1 of 4: GTP cyclohydrolase-2, gene ribA (AB57_3559), UniProt B7IA66, EC 3.5.4.25
  GTP + 4 H2O = 2,5-diamino-6-hydroxy-4-(5-phosphoribosylamino)-pyrimidine + formate + 2 phosphate + 3 H(+) [RHEA:23704]
  Cofactors: Zn(2+)
  Evidence for the pathway: by sequence model

Sub-pathway: riboflavin from 2-hydroxy-3-oxobutyl phosphate and 5-amino-6-(D-ribitylamino)uracil
Step 1 of 2: 6,7-dimethyl-8-ribityllumazine synthase, gene ribH (AB57_3839), UniProt B7I251, EC 2.5.1.78
  (2S)-2-hydroxy-3-oxobutyl phosphate + 5-amino-6-(D-ribitylamino)uracil = 6,7-dimethyl-8-(1-D-ribityl)lumazine + phosphate + 2 H2O + H(+) [RHEA:26152]
  Function: Catalyzes the formation of 6,7-dimethyl-8-ribityllumazine by condensation of 5-amino-6-(D-ribitylamino)uracil with 3,4-dihydroxy-2-butanone 4-phosphate. This is the penultimate step in the biosynthesis of riboflavin.
  Evidence for the pathway: by sequence model

Pathway: riboflavin biosynthesis (cofactor biosynthesis) in Acinetobacter baumannii (strain AB0057).
